Possible Homo sapiens genes, matched automatically to the figure's text: SLC38A11, SLC38A1, GLUD1, GLUD2, GOT1, GOT2, GPT2, ASNS, ASRGL1, CPS1, OTC, ASS1, ARG1, PHGDH, PSAT1, PSPH, SHMT1, FAS, CD36, SLC7A5, ACSL1, BCAT1, BCAT2, CAD, ASL, ACLY

Caption: a–d, The critical dependencies and alterations in amino acid (a–c) and FA metabolism within HCC cells (d). Glutamine is pivotal for nucleotide and amino acid production and antioxidant synthesis. In HCC, enhanced glutamine uptake is facilitated by upregulated transporters such as SLC38A1 and SLC1A5, while the conversion to α-ketoglutarate is suppressed due to downregulation of glutamate dehydrogenase 1 and 2 (GLUD1 and 2), promoting glutaminolysis. Elevated levels of GS are associated with increased cell proliferation, highlighting its complex role in cancer progression (a). Serine is essential for nucleotide synthesis and maintaining redox balance, derived from external sources and metabolic pathways from glucose or glutamine. Increased activity of PHGDH boosts de novo serine synthesis in HCC (b). The urea cycle and arginine metabolism involve increased ammonia production and disruptions in metabolism leading to elevated nitrogen supply for biosynthesis. The downregulation of enzymes such as CPS1, ASS1, ARG1 and OTC results in abnormal ammonia metabolism, while dysregulated arginine metabolism promotes oncogenic activities (c). BCAAs undergo conversion to BCKAs, crucial for nucleotide biosynthesis and energy production via the TCA cycle and linked to FAO pathways. Fatty acid metabolism is characterized by increased de novo synthesis and altered FAO. Key enzymes such as ACLY, ACC, FASN, SCD1 and CPT1 are dysregulated, contributing to the metabolic reprogramming that supports tumor growth and progression (d). Proteins with increased levels in HCC are marked in red, while those decreased are shown in blue, providing a clear visual differentiation of metabolic changes in HCC
Paper: Metabolic reprogramming in hepatocellular carcinoma: mechanisms and therapeutic implications. Sujin Park, et al. Exp Mol Med. 2025 Mar;57(3). PMC11958682, F2
Pathway figure: Rewired amino acid metabolism and FA metabolism in HCC
